p-body
Organism: Homo sapiens
Source: Ramilowski location, location

Members (47):
1. AGO1, AGO2, AGO3, AGO4, AJUBA, APOBEC3D, APOBEC3F, APOBEC3G, APOBEC3H, BTBD1, BTBD2, BTBD6, CARHSP1, CNOT1, CNOT3, CNOT7, CNOT9, CPEB1, DCP1A, DCP2, DDX6, DIS3L2, EDC3, EDC4, EIF4E, LIMD1, LSM14A, MEX3A, MEX3B, MOV10, NANOS2, NANOS3, PATL1, PNRC2, PSMA2, PSMA4, PSMA6, PSMC2, PSMC3, SQSTM1, TNRC6A, TNRC6B, TRIM21, TRIM5, TRIM71, UPF1, WTIP